# two-component system, OmpR family, KDP operon response regulator KdpE
KEGG ortholog K07667
Symbol: kdpE

## Pathways
  Two-component system (map02020)
  Quorum sensing (map02024)

## Functional classification
  KEGG Orthology (KO) > Brite Hierarchies > Protein families: signaling and cellular processes > Two-component system
  Two-component system > OmpR family > KdpD-KdpE (potassium transport)

## Genes in model organisms
  Escherichia coli K-12 MG1655: kdpE
  Mycobacterium tuberculosis H37Rv: kdpE
  Pseudomonas aeruginosa PAO1: kdpE

## Cross-references
  COG: COG0745
  GO: 0000156

## References
  Walderhaug MO et al. KdpD and KdpE, proteins that control expression of the kdpABC operon, are members of the two-component sensor-effector class of regulators. J Bacteriol 174:2152-9 (1992) PMID:1532388
